MNXR132839: 3-hydroxy-2-methylpyridine-5-carboxylate monooxygenase

Reaction: NADH (MNXM10) + 5-Hydroxynicotinic acid (MNXM166559) + O2 (MNXM735438) = N-Acetyl-DL-aspartic acid (MNXM165657) + NAD(+) (MNXM8)
Not balanced or not checked.
Compounds:
- NADH (MNXM10; chebi:57945), C21H27N7O14P2, charge -2, SMILES NC(=O)C1=CN([C@@H]2O[C@H](COP(=O)([O-])OP(=O)([O-])OC[C@H]3O[C@@H](N4C=NC5=C4N=CN=C5N)[C@H](O)[C@@H]3O)[C@@H](O)[C@H]2O)C=CC1
- 5-Hydroxynicotinic acid (MNXM166559; chebi:169995), C6H5NO3, charge 0, SMILES O=C(O)C1=CC(O)=CN=C1
- O2 (MNXM735438; chebi:15379), O2, charge 0, SMILES O=O
- N-Acetyl-DL-aspartic acid (MNXM165657; chebi:177033), C6H9NO5, charge 0, SMILES CC(=O)NC(CC(=O)O)C(=O)O
- NAD(+) (MNXM8; chebi:57540), C21H26N7O14P2, charge -1, SMILES NC(=O)C1=CC=C[N+]([C@@H]2O[C@H](COP(=O)([O-])OP(=O)([O-])OC[C@H]3O[C@@H](N4C=NC5=C4N=CN=C5N)[C@H](O)[C@@H]3O)[C@@H](O)[C@H]2O)=C1
EC numbers: 1.14.13.242 (3-hydroxy-2-methylpyridine-5-carboxylate monooxygenase)

The same reaction in each source database:
- SABIO-RK 6637: NADH + H+ + O2 + 5-Hydroxynicotinic acid = NAD+ + 2-(Acetamido)succinate
